NFE2L2 regulating tumorigenic genes

Organism: Homo sapiens
Source: Reactome R-HSA-9818030

Sub-pathway representing tumor-inducing genes regulated by NFE2L2 (NRF2). NFE2L2 plays a key role in cancer progression by inducing cytoprotection, regulating cancer metabolism and also directly regulating the expression of pro-tumorogenic genes(Deblasi et al, 2020; Wu et al, 2019)
Evidence (PubMed): 30929309, 33080927

Parent pathway: Nuclear events mediated by NFE2L2

Steps (the source gives no order; links and order are inferred where one step's product is used by another):

Step 1. AcK-NFE2L2 binds the BCL2L1 gene
Reaction: BCL2L1 gene + MAFK + p-AcK-NFE2L2:CREBBP, EP300 => NFE2L2:BCL2L1 gene complex
Takes place in: nucleoplasm
NFE2L2 in control of BCL2L1 expression and apoptotic cell death with implications in antioxidant protection, survival of cancer cells, and drug resistance. Promoter mutagenesis, transfection, and chromatin immunoprecipitation assays identified an ARE between nucleotides -608 and -600 in the forward strand of the proximal BCL2L1 promoter that bound to NFE2L2 and led to increased BCL2L1 gene expression (Niture et al, 2013)
Where:
  p-AcK-NFE2L2:CREBBP, EP300 = complex of p-AcK-NFE2L2, CBP/p300
  p-AcK-NFE2L2 = any of p-S,T-18 AcK-NFE2L2, p-S40-18 AcK-NFE2L2
  p-S,T-18 AcK-NFE2L2: with O-phospho-L-serine, O-phospho-L-threonine, N6-acetyl-L-lysine at 438, N6-acetyl-L-lysine at 443, N6-acetyl-L-lysine at 445, N6-acetyl-L-lysine at 462, N6-acetyl-L-lysine at 472, N6-acetyl-L-lysine at 487, N6-acetyl-L-lysine at 506, N6-acetyl-L-lysine at 508, N6-acetyl-L-lysine at 516, N6-acetyl-L-lysine at 518, N6-acetyl-L-lysine at 533, N6-acetyl-L-lysine at 536, N6-acetyl-L-lysine at 538, N6-acetyl-L-lysine at 541, N6-acetyl-L-lysine at 543, N6-acetyl-L-lysine at 548, N6-acetyl-L-lysine at 554, N6-acetyl-L-lysine at 555
  p-S40-18 AcK-NFE2L2: with O-phospho-L-serine at 40, N6-acetyl-L-lysine at 438, N6-acetyl-L-lysine at 443, N6-acetyl-L-lysine at 445, N6-acetyl-L-lysine at 462, N6-acetyl-L-lysine at 472, N6-acetyl-L-lysine at 487, N6-acetyl-L-lysine at 506, N6-acetyl-L-lysine at 508, N6-acetyl-L-lysine at 516, N6-acetyl-L-lysine at 518, N6-acetyl-L-lysine at 533, N6-acetyl-L-lysine at 536, N6-acetyl-L-lysine at 538, N6-acetyl-L-lysine at 541, N6-acetyl-L-lysine at 543, N6-acetyl-L-lysine at 548, N6-acetyl-L-lysine at 554, N6-acetyl-L-lysine at 555
  CBP/p300 = any of CREBBP, EP300
  NFE2L2:BCL2L1 gene complex = complex of BCL2L1 gene, MAFK, p-AcK-NFE2L2:CREBBP, EP300
Evidence (PubMed): 23275004
Follows, from another pathway: CREBBP, EP300 acetylates NFE2L2 (in Nuclear events mediated by NFE2L2)
Leads to: step 2

Step 2. NFE2L2 dependent BCL2L1 expression
Reaction: BCL2L1 gene [nucleoplasm] => BCL2L1 [cytosol]
Activators (+): NFE2L2:BCL2L1 gene complex [nucleoplasm] (active unit: p-AcK-NFE2L2:CREBBP, EP300)
NFE2L2 in control of BCL2L1 expression and apoptotic cell death with implications in antioxidant protection, survival of cancer cells, and drug resistance. (Niture et al, 2013)
Evidence (PubMed): 23275004

Step 3. AcK-NFE2L2 binds the NOTCH1 gene
Reaction: NOTCH1 gene + MAFK + p-AcK-NFE2L2:CREBBP, EP300 => NFE2L2:NOTCH1 gene complex
Takes place in: nucleoplasm
NFE2L2 appears to directly affect Notch1 expression in MEFs and this is likely mediated by the binding of NFE2L2 to a regulatory domain(s) in the −1640 proximal promoter of Notch1 (Wakabayashi et al, 2010; Kim et al, 2014).
Where:
  NFE2L2:NOTCH1 gene complex = complex of NOTCH1 gene, MAFK, p-AcK-NFE2L2:CREBBP, EP300
Evidence (PubMed): 20628156, 24463449
Follows, from another pathway: CREBBP, EP300 acetylates NFE2L2 (in Nuclear events mediated by NFE2L2)
Leads to: step 4

Step 4. NFE2L2 dependent NOTCH1 expression
Reaction: NOTCH1 gene [nucleoplasm] => NOTCH1 [endosome membrane]
Activators (+): NFE2L2:NOTCH1 gene complex [nucleoplasm] (active unit: p-AcK-NFE2L2:CREBBP, EP300)
NFE2L2 appears to directly affect Notch1 expression in MEFs and this is likely mediated by the binding of NFE2L2 to a regulatory domain(s) in the −1640 proximal promoter of NOTCH1. NOTCH1 plays role in tissue regeneration and hematopoietic reconstitution following myelosuppressive radiation (Wakabayashi et al, 2010; Kim et al, 2014).
Evidence (PubMed): 20628156, 24463449

Step 5. AcK-NFE2L2 binds the BCL2 gene
Reaction: BCL2 gene + MAFK + p-AcK-NFE2L2:CREBBP, EP300 => NFE2L2:BCL2 gene complex
Takes place in: nucleoplasm
NFE2L2 upregulates BCL2 expression and apoptotic cell death with implications in antioxidant protection, survival of cancer cells, and drug resistance. Mutagenesis and transfection assays identified an antioxidant response element between nucleotides -3148 and -3140 on the reverse strand of the Bcl-2 gene promoter that was essential for the activation of Bcl-2 gene expression (Niture et al 2012)
Where:
  NFE2L2:BCL2 gene complex = complex of BCL2 gene, MAFK, p-AcK-NFE2L2:CREBBP, EP300
Evidence (PubMed): 22275372
Follows, from another pathway: CREBBP, EP300 acetylates NFE2L2 (in Nuclear events mediated by NFE2L2)
Leads to: step 6

Step 6. NFE2L2 dependent BCL2 expression
Reaction: BCL2 gene [nucleoplasm] => BCL2 [mitochondrial outer membrane]
Activators (+): NFE2L2:BCL2 gene complex [nucleoplasm] (active unit: p-AcK-NFE2L2:CREBBP, EP300)
NFE2L2 upregulates BCL2 expression and apoptotic cell death with implications in antioxidant protection, survival of cancer cells, and drug resistance. (Niture et al 2012)
Evidence (PubMed): 22275372

Step 7. AcK-NFE2L2 binds the AREG gene
Reaction: AREG gene + MAFK + p-AcK-NFE2L2:CREBBP, EP300 => NFE2L2:AREG gene complex
Takes place in: nucleoplasm
The knockdown of NFE2L2 and KEAP1 via short hairpin RNA in BEAS-2B cells and an EMSA with lung tissue revealed that AREG is regulated by NFE2L2 (Reiss et al, 2014).
Where:
  NFE2L2:AREG gene complex = complex of AREG gene, MAFK, p-AcK-NFE2L2:CREBBP, EP300
Evidence (PubMed): 24921206
Follows, from another pathway: CREBBP, EP300 acetylates NFE2L2 (in Nuclear events mediated by NFE2L2)
Leads to: step 8

Step 8. NFE2L2 dependent AREG expression
Reaction: AREG gene [nucleoplasm] => SDGF (AREG) [endoplasmic reticulum membrane]
Activators (+): NFE2L2:AREG gene complex [nucleoplasm] (active unit: p-AcK-NFE2L2:CREBBP, EP300)
The knockdown of NFE2L2 and KEAP1 via short hairpin RNA in BEAS-2B cells and an EMSA with lung tissue revealed that AREG is regulated by NFE2L2. AREG (Amphiregulin) plays role in EGFR signalling (Reiss et al, 2014)
Evidence (PubMed): 24921206

Step 9. AcK-NFE2L2 binds the EGF gene
Reaction: EGF gene + MAFK + p-AcK-NFE2L2:CREBBP, EP300 => NFE2L2:EGF gene complex
Takes place in: nucleoplasm
ChIP-sequencing data show that NFE2L2 directly binds to the promoter of EGF, which contains a canonical antioxidant response element (Kreb et al, 2021)
Where:
  NFE2L2:EGF gene complex = complex of EGF gene, MAFK, p-AcK-NFE2L2:CREBBP, EP300
Evidence (PubMed): 33916908
Follows, from another pathway: CREBBP, EP300 acetylates NFE2L2 (in Nuclear events mediated by NFE2L2)
Leads to: step 10

Step 10. NFE2L2 dependent EGF expression
Reaction: EGF gene [nucleoplasm] => EGF [extracellular region]
Activators (+): NFE2L2:EGF gene complex [nucleoplasm] (active unit: p-AcK-NFE2L2:CREBBP, EP300)
NFE2L2 regulating EGFR signalling in Melanoma cells by inducing EGF expression (Kreb et al, 2021)
Evidence (PubMed): 33916908

Step 11. AcK-NFE2L2 binds the PDGFA gene
Reaction: SP1 + PDGFA gene => SP1:PDGFA gene complex
Takes place in: nucleoplasm
Activators (+): p-AcK-NFE2L2:CREBBP, EP300 (active unit: p-S,T-NFE2L2) | MAFK
NFE2L2 binding to the PDGFA promoter and recruits SP1 on it to facilitate PDGFA expression. (Liu et al, 2016))
Where:
  SP1:PDGFA gene complex = complex of SP1, PDGFA gene
Evidence (PubMed): 27588483
Follows, from another pathway: CREBBP, EP300 acetylates NFE2L2 (in Nuclear events mediated by NFE2L2)
Leads to: step 12

Step 12. NFE2L2 dependent PDGFA expression
Reaction: PDGFA gene [nucleoplasm] => PDGFA [extracellular region]
Activators (+): SP1:PDGFA gene complex [nucleoplasm] (active unit: SP1)
NFE2L2 binding to the PDGFA promoter and recruits SP1 on it to facilitate PDGFA expression. PDGFA further regulates cell growth and survival (Liu et al, 2016)
Evidence (PubMed): 27588483

Participating genes (11): AREG, BCL2, BCL2L1, CREBBP, EGF, EP300, MAFK, NFE2L2, NOTCH1, PDGFA, SP1